MNXR193863: reaction in the MetaNetX namespace

Reaction: arsanilate(1-) (MNXM42633) = 4-aminophenylarsonous acid (MNXM66190)
Not balanced or not checked.

The same reaction in each source database:
- MetaCyc RXN-22375: arsanilate => (4-aminophenyl)arsonous acid
